MNXR158819: Lactose: (Acceptor) 3-Oxidoreductase

Reaction: NADH (MNXM10) + 3'-ketolactose (MNXM1104439) + H(+) (MNXM1) = lactose (MNXM1104432) + NAD(+) (MNXM8)
Mass and charge balanced.
Compounds:
- NADH (MNXM10; chebi:57945), C21H27N7O14P2, charge -2, SMILES NC(=O)C1=CN([C@@H]2O[C@H](COP(=O)([O-])OP(=O)([O-])OC[C@H]3O[C@@H](N4C=NC5=C4N=CN=C5N)[C@H](O)[C@@H]3O)[C@@H](O)[C@H]2O)C=CC1
- 3'-ketolactose (MNXM1104439; chebi:27571), C12H20O11, charge 0, SMILES O=C1[C@@H](O)[C@H](O[C@H]2[C@H](O)[C@@H](O)[C@H](O)O[C@@H]2CO)O[C@H](CO)[C@@H]1O
- H(+) (MNXM1; mnx:PROTON), H, charge 1, SMILES [H+]
- lactose (MNXM1104432; chebi:17716), C12H22O11, charge 0, SMILES OC[C@H]1O[C@@H](O[C@H]2[C@H](O)[C@@H](O)C(O)O[C@@H]2CO)[C@H](O)[C@@H](O)[C@H]1O
- NAD(+) (MNXM8; chebi:57540), C21H26N7O14P2, charge -1, SMILES NC(=O)C1=CC=C[N+]([C@@H]2O[C@H](COP(=O)([O-])OP(=O)([O-])OC[C@H]3O[C@@H](N4C=NC5=C4N=CN=C5N)[C@H](O)[C@@H]3O)[C@@H](O)[C@H]2O)=C1

The same reaction in each source database:
- BiGG HMR_4831 (Lactose: (Acceptor) 3-Oxidoreductase): H+ + 3-Ketolactose + Nicotinamide adenine dinucleotide - reduced = Lactose C12H22O11 + Nicotinamide adenine dinucleotide
